Reaction: sugiol,[reduced NADPH---hemoprotein reductase]:oxygen oxidoreductase (11-hydroxysugiol forming)
KEGG reaction R11988

[Equation]
Sugiol + [Reduced NADPH---hemoprotein reductase] + Oxygen <=> 11-Hydroxysugiol + [Oxidized NADPH---hemoprotein reductase] + H2O

[Compounds]
  H2O (C00001, H2O)
  Oxygen (C00007, O2)
  [Reduced NADPH---hemoprotein reductase] (C03024)
  [Oxidized NADPH---hemoprotein reductase] (C03161)
  Sugiol (C21822, C20H28O2)
  11-Hydroxysugiol (C21823, C20H28O3)

[Substrate-product pairs]
  Sugiol / 11-Hydroxysugiol (RC00236)

[Pathways]
  Diterpenoid biosynthesis (map00904)
  Biosynthesis of secondary metabolites (map01110)

[Enzymes]
  ferruginol monooxygenase (EC 1.14.14.60)

[Orthologs]
  ferruginol monooxygenase / sugiol synthase (CYP76AH3, K22635)
